Relations of Homo sapiens MLH1 in PhosphoSitePlus, through Pathway Commons

MLH1 has its phosphorylation controlled by ATM [PMID 21864706, 22424773, 25159151]; CSNK2A1 [PMID 18669648, 19690332, 20068231, 20736484, 21406692, 21983960 and 14 more].